A pathway in Canis familiaris.

Interactions:
- Statin -| HMGCR
- Fatty acid -> Triglyceride + Phospholipid
- Fatty acid -> Cholesterol ester
- Cholesterol ester -> (APOC2, APOC3, APOC1, APOE)
- Acetyl-CoA is linked to Cell Membrane
- Acetyl-CoA is linked to Liver cell
- Acetyl-CoA -> Cholesterol (catalysed by HMGCR)
- Cholesterol -> Cholic Acid
- Cholesterol -> Cholesterol ester
- LDL is linked to LDLR
- LDL is linked to SCARB1
- LDL -> IDL
- LDLR -> HMGCR
- SCARB1 -> HMGCR
- IDL -> Cholesterol
- VLDL -> IDL
- VLDL <-> HDL
- HDL <-> IDL
- APOA4 -> HDL (promoted by APOA1)
- Cholesterol -> HDL

Also drawn, without a connecting line: LOC486962 (CYP7A1); DGAT1; SOAT1; TRNP; LRP1; LIPC; LPL; CETP; PLTP; LCAT; ABCA1

Genes and proteins (18): ABCA1, APOA1, APOA4, APOC2, APOC3, APOC1, CYP7A1, SCARB1, PLTP, LCAT, LDLR, DGAT1, LPL, LIPC, SOAT1, APOE, LRP1, HMGCR

Metabolites: Cholesterol, Phospholipid, VLDL, Cholesterol ester, Statin, Acetyl-CoA, IDL, HDL, Fatty acid, Cholic Acid, LDL, Triglyceride

This is the pathway: Statin pathway
Canis familiaris pathway, WikiPathways WP1157
This pathway was inferred from Homo sapiens pathway WP430(r29996)] with a 73% conversion rate.
Classified as: statin drug pathway

What are statins? See Wikipedia at: http://en.wikipedia.org/wiki/Statin

More about this pathway and statins: https://www.pharmgkb.org/do/serve?objId=PA2031&objCls=Pathway

Diagram labels: Legend; Plasma; Tissues
References:
- Chen H et al. (2000) Direct effects of statins on cells primarily involved in atherosclerosis. Hypertens Res. PMID 10770267